ModelSEED biochemistry: compounds

Mo(VI)-oxido Se-molybdopterin cytosine dinucleotide (cpd33436): formula C19H23MoN8O15P2S2Se, charge -3, mass 903.395; SMILES Nc1ccn([C@@H]2O[C@H](COP(=O)([O-])OP(=O)([O-])OC[C@H]3O[C@H]4Nc5nc(N)[nH]c(=O)c5N[C@H]4C4=C3[S][Mo](=[O])([O-])([SeH])[S]4)[C@@H](O)[C@H]2O)c(=O)n1; InChIKey BGLGEYVIIGSKGE-MQPNXHJTSA-J; synonyms Se-Mo-molybdopterin cytosine dinucleotide; MetaCyc CPD-17760
jasmololone (cpd33437): formula C11H16O2, charge 0, mass 180.246; SMILES CC/C=C/CC1=C(C)C(O)CC1=O; InChIKey SVRKACAGHUZSGU-SNAWJCMRSA-N; MetaCyc CPD-14451
2'-epi-orobanchol (cpd33438): formula C19H22O6, charge 0, mass 346.379; SMILES CC1=C[C@@H](O/C=C2/C(=O)O[C@@H]3C4=C(CCCC4(C)C)[C@@H](O)[C@H]23)OC1=O; InChIKey CDBBMEYPRMUMTR-XCPYXGTHSA-N; MetaCyc CPD-20504
(E)-4-hydroxy-3-methylbut-2-enyl phosphate (cpd33440): formula C5H9O5P, charge -2; SMILES C/C(=C\COP(=O)([O-])[O-])CO; InChIKey BGLDNQQSMLYFSG-GORDUTHDSA-L; synonyms HMBP; MetaCyc CPD-21403
N,N',N'',N''',N''''-pentaacetyl chitopentaose (cpd33441): formula C40H67N5O26, charge 0, mass 1033.987; SMILES CC(=O)N[C@@H]1[C@@H](O)[C@H](O[C@@H]2O[C@H](CO)[C@@H](O[C@@H]3O[C@H](CO)[C@@H](O[C@@H]4O[C@H](CO)[C@@H](O[C@@H]5O[C@H](CO)[C@@H](O)[C@H](O)[C@H]5NC(C)=O)[C@H](O)[C@H]4NC(C)=O)[C@H](O)[C@H]3NC(C)=O)[C@H](O)[C@H]2NC(C)=O)[C@@H](CO)O[C@H]1O; InChIKey BZBKTWJIYTYFBH-WVJDGYTOSA-N; synonyms chitopentaose; penta-N-acetyl chitopentaose; MetaCyc CPD-19299
stearoyl phosphate (cpd33442): formula C18H35O5P, charge -2, mass 362.445; SMILES CCCCCCCCCCCCCCCCCC(=O)OP(=O)([O-])[O-]; InChIKey MAMGRWPRCADEJL-UHFFFAOYSA-L; MetaCyc CPD-21425; reaction: ATP + ocdca <=> ADP + stearoyl phosphate (rxn41171)
prodigiosin (cpd33443): formula C20H25N3O, charge 0, mass 323.437; SMILES CCCCCC1=C/C(=C/c2[nH]c(-c3ccc[nH]3)cc2OC)N=C1C; InChIKey SZXDNGVQRDTJSD-VBKFSLOCSA-N; MetaCyc CPD-16992; reaction: ATP + 4-methoxy-2,2'-bipyrrole-5-carbaldehyde + 2-methyl-3-pentyl-1H-pyrrole => ADP + Phosphate + H+ + prodigiosin (rxn47199)
indol-6-one (cpd33445): formula C8H5NO, charge 0, mass 131.134; SMILES O=C1C=CC2=CC=NC2=C1; InChIKey JBXRLVPILRXPNH-UHFFFAOYSA-N; MetaCyc CPD-18141
phosphatidylserine (1-myristoyl, 2-palmitoleoyl) (cpd33446): formula C36H67NO10P, charge -1, mass 704.9; SMILES CCCCCC/C=C\CCCCCCCC(=O)O[C@H](COC(=O)CCCCCCCCCCCCC)COP(=O)([O-])OC[C@H]([NH3+])C(=O)[O-]; InChIKey DPYXPLKOAXFWHZ-BKTZGLHTSA-M; MetaCyc CPD-18402
quercetin 3-O-(3',6"-O-di-p-coumaroyl)-glucoside (cpd33448): formula C39H31O16, charge -1, mass 756.672; SMILES O=C(/C=C/c1ccc(O)cc1)OC[C@H]1O[C@@H](Oc2c(-c3ccc(O)c(O)c3)oc3cc([O-])cc(O)c3c2=O)[C@H](O)[C@@H](OC(=O)/C=C/c2ccc(O)cc2)[C@@H]1O; InChIKey RMWPNUYFHAPTBJ-NRDVXICOSA-M; synonyms quercetin 3-O-(3',6"-O-di-4-coumaroyl)-glucoside; MetaCyc CPD-14984; reaction: 4-Coumaroyl-CoA + quercetin 3-O-(6"-O-p-coumaroyl)-glucoside <=> CoA + quercetin 3-O-(3',6"-O-di-p-coumaroyl)-glucoside (rxn45768)
caprazamycin A (cpd33449): formula C53H86N5O22, charge -1, mass 1146.291; SMILES CCCCCCCCCCCCCC(CC(=O)O[C@H]1CN(C)C(C(OC2OC(C[NH3+])[C@@H](O)[C@H]2O)C2OC([c-]3ncc(=O)[nH]c3=O)[C@H](O)[C@@H]2O)C(=O)N(C)[C@@H]1C(=O)[O-])OC(=O)CC(C)CC(=O)O[C@@H]1OC(C)C(OC)[C@@H](OC)[C@H]1OC; InChIKey HEJAWEPKKJTEID-QNNVJXAASA-N; MetaCyc CPD-15246
di-trans, poly-cis-polyprenol (C50) (cpd33453): formula C50H82O, charge 0, mass 699.197; SMILES CC(C)=CCC/C(C)=C/CC/C(C)=C\CC/C(C)=C\CC/C(C)=C\CC/C(C)=C\CC/C(C)=C\CC/C(C)=C\CC/C(C)=C\CC/C(C)=C\CO; InChIKey RORDEOUGMCQERP-DJNGBRKISA-N; MetaCyc CPD-19964
(9Z)-octadec-9-enoylcarnitine (cpd33454): formula C25H47NO4, charge 0, mass 425.651; SMILES CCCCCCCC/C=C\CCCCCCCC(=O)O[C@H](CC(=O)[O-])C[N+](C)(C)C; InChIKey IPOLTUVFXFHAHI-WHIOSMTNSA-N; synonyms (3R)-3-{[(9Z)-octadec-9-enoyl]oxy}-4-(trimethylazaniumyl)butanoate; (9Z)-octadecenoyl-L-carnitine; (R)-[(9Z)-octadecenoyl]carnitine; O-oleoyl-L-carnitine; Acylcarnitine C18:1; O-(9Z)-octadecenoyl-(R)-carnitine; Oleoylcarnitine; oleoyl-L-carnitine; MetaCyc CPD-20402; ChEBI 84651; reaction: Carnitine + Oleoyl-CoA <=> CoA + (9Z)-octadec-9-enoylcarnitine (rxn51979)
N-(4-methyl-5-oxo-4,5-dihydro[1,2]dithiolo[4,3-b]pyrrol-6-yl)propanamide (cpd33457): formula C9H10N2O2S2, charge 0, mass 242.31; SMILES CCC(=O)Nc1c2sscc-2n(C)c1=O; InChIKey UGZYFXMSMFMTSM-UHFFFAOYSA-N; synonyms aureothricin; propanoyl-pyrrothine; propionopyrrothine; MetaCyc CPD-17938
(+)-(2S,3R,9R)-pristinol (cpd33462): formula C15H26O, charge 0, mass 222.37; SMILES C/C1=C2\CC[C@@H](C)[C@@H]2CC(C)(C)C[C@@H](O)C1; InChIKey PXKJCWZAMAFFIW-GLBIRDDMSA-N; synonyms (1R,3aZ,6R,9aS)-1,4,8,8-tetramethyl-2,3,5,6,7,8,9,9a-octahydro-1H-cyclopenta[8]annulen-6-ol; (1R,6R,9aS)-1,4,8,8-tetramethyl-2,3,5,6,7,8,9,9a-octahydro-1H-cyclopenta[8]annulen-6-ol; MetaCyc CPD-20250; ChEBI 138165; reaction: H2O + Farnesyldiphosphate => PPi + (+)-(2S,3R,9R)-pristinol (rxn42695)
linaloyl beta-primerveroside (cpd33465): formula C21H36O10, charge 0, mass 448.509; SMILES C=CC(C)(CCC=C(C)C)O[C@@H]1O[C@H](CO[C@@H]2OC[C@@H](O)[C@H](O)[C@H]2O)[C@@H](O)[C@H](O)[C@H]1O; InChIKey OKNPZRJNRSGKME-XEGIVNTOSA-N; synonyms linalyl 6-O-beta-D-xylopyranosyl-beta-D-glucopyranoside; linalyl beta-primeveroside; MetaCyc CPD-14732; reaction: H2O + linaloyl beta-primerveroside => beta-Primeverose + Linalools (rxn41900)
phosphatidylethanolamine (1,2-di-cis-vaccenoyl) (cpd33466): formula C41H78NO8P, charge 0, mass 744.043; SMILES CCCCCC/C=C\CCCCCCCCCC(=O)OC[C@H](COP(=O)([O-])OCC[NH3+])OC(=O)CCCCCCCCC/C=C\CCCCCC; InChIKey FXSMMNUNFDTUMS-NCDRPEBGSA-N; synonyms phosphatidylethanolamine (1,2-bis-cis-vaccenoyl); MetaCyc CPD-18370
N-(6,7-dihydroxy-2-oxo-2H-chromen-3-yl)formamide (cpd33467): formula C10H7NO5, charge 0, mass 221.169; SMILES O=CNc1cc2cc(O)c(O)cc2oc1=O; InChIKey CQNMQTYIULLBAS-UHFFFAOYSA-N; synonyms pseudoverdine; MetaCyc CPD-20764
tirandamycin C (cpd33469): formula C22H28NO5, charge -1, mass 387.475; SMILES CC1=CCC2OC1(C)O[C@H]([C@H](C)/C=C(C)/C=C/C([O-])=C1\C(=O)CNC1=O)[C@H]2C; InChIKey WWRZQUIPJGHZFD-YYYSPZRHSA-M; MetaCyc CPD-18217; reaction: NADPH + O2 + H+ + tirandamycin C => H2O + NADP + tirandamycin F (rxn41834)
L-selenaproline (cpd33470): formula C4H7NO2Se, charge 0, mass 180.065; SMILES O=C([O-])[C@@H]1C[Se]C[NH2+]1; InChIKey YHGJNWDLRQSNAC-VKHMYHEASA-N; synonyms selenazolidine-4-carboxylic acid; MetaCyc CPD-18661
6-deoxy-D-glucitol (cpd33471): formula C6H14O5, charge 0, mass 166.174; SMILES C[C@@H](O)[C@@H](O)[C@H](O)[C@@H](O)CO; InChIKey SKCKOFZKJLZSFA-JGWLITMVSA-N; synonyms D-quinovitol; MetaCyc CPD-21256
pseudolaric acid A (cpd33472): formula C22H27O6, charge -1, mass 387.452; SMILES CC(=O)O[C@]12CCC(C)=CC[C@]13CC[C@H]2[C@@](C)(/C=C/C=C(\C)C(=O)[O-])OC3=O; InChIKey GOHMRMDXUXWCDQ-KHWHJAEBSA-M; MetaCyc CPD-20247
teleocidin A-2 (cpd33476): formula C27H39N3O2, charge 0, mass 437.624; SMILES C=CC(C)(CCC=C(C)C)c1ccc2c3c(c[nH]c13)C[C@@H](CO)NC(=O)[C@H](C(C)C)N2C; InChIKey KISDGNGREAJPQR-QOAWAWRESA-N; MetaCyc CPD-18330
thiomarinol D (cpd33478): formula C31H46N2O9S2, charge 0, mass 654.832; SMILES CC[C@H](O)[C@H](C)/C=C/C[C@H]1CO[C@@H]([C@H](O)/C(C)=C/C(=O)OCCCCCCCC(=O)Nc2c3sscc-3[nH]c2=O)[C@H](O)[C@@H]1O; InChIKey WJDAODOGPRMXNX-ZFNRTSIQSA-N; MetaCyc CPD-17953
netilmicin (cpd33479): formula C21H46N5O7, charge 5, mass 480.624; SMILES CC[NH2+][C@@H]1C[C@H]([NH3+])[C@@H](O[C@H]2OC(C[NH3+])=CC[C@H]2[NH3+])[C@H](O)[C@H]1O[C@@H]1OC[C@](C)(O)[C@H]([NH2+]C)[C@H]1O; InChIKey CIDUJQMULVCIBT-GYWOEZHASA-S; synonyms netilmycin; MetaCyc CPD-15232; reaction: GTP + netilmicin <=> GDP + H+ + netilmycin 2''-phosphate (rxn41126)
sibiromycin (cpd33482): formula C24H34N3O7, charge 1, mass 475.541; SMILES C/C=C/C1=CN2C(=O)c3cc(O[C@@H]4O[C@@H](C)[C@H]([NH2+]C)[C@@](C)(O)[C@H]4O)c(C)c(O)c3N[C@H](O)[C@@H]2C1; InChIKey RAGFPHFDFVNLCG-INYQBOQCSA-O; MetaCyc CPD-18442; reaction: dTDP-sibirosamine + sibiromycin aglycon => H+ + dTDP + sibiromycin (rxn58803)
ddTMP (cpd33483): formula C10H13N2O7P, charge -2, mass 304.196; SMILES Cc1cn([C@H]2CC[C@@H](COP(=O)([O-])[O-])O2)c(=O)[nH]c1=O; InChIKey WVNRRNJFRREKAR-JGVFFNPUSA-L; synonyms dideoxythymidylate; MetaCyc CPD-18527
2-(prop-2-ynylamino)acetate (cpd33485): formula C5H7NO2, charge 0, mass 113.116; SMILES C#C[NH2+][C@@H](C)C(=O)[O-]; InChIKey LXAXDNARFSIPLO-BYPYZUCNSA-N; synonyms (2S)-2-(ethynylamino)propanoate; (S)-2-(prop-2-ynylamino)acetate; 2-amino-4-pentynoate; N-propargylglycine; MetaCyc CPD-19547
b-dgal-HEX-1:4 (cpd33486): synonyms Galf; beta-D-Galf; MetaCyc B-DGAL-HEX-1:4
4-hydroxy-2-nitrophenol (cpd33487): formula C6H5NO4, charge 0, mass 154.102; SMILES O=[N+]([O-])c1cc(O)ccc1O; InChIKey VIIYYMZOGKODQG-UHFFFAOYSA-N; MetaCyc CPD-17569
aspyridone B (cpd33488): formula C19H22NO5, charge -1, mass 344.386; SMILES CC[C@H](C)C[C@H](C)C(=O)c1c(O)[n-]cc(-c2ccc(O)c(O)c2)c1=O; InChIKey JOYSPROLFMENFD-QWRGUYRKSA-M; MetaCyc CPD-17149
norambreinolide (cpd33490): formula C16H26O2, charge 0, mass 250.38; SMILES CC1(C)CCC[C@@]2(C)C1CC[C@@]1(C)OC(=O)C[C@@H]12; InChIKey IMKJGXCIJJXALX-WTYXEBJDSA-N; synonyms sclareolide; MetaCyc CPD-20589
3,5-dinitrobenzoate (cpd33493): formula C7H3N2O6, charge -1, mass 211.11; SMILES O=C([O-])c1cc([N+](=O)[O-])cc([N+](=O)[O-])c1; InChIKey VYWYYJYRVSBHJQ-UHFFFAOYSA-M; MetaCyc CPD-19229
ECO-02301 (cpd33497): formula C70H108N2O20, charge 0, mass 1298.632; SMILES CC(/C=C/CC/C=C/C=C/C=C/C=C/C(=O)NC1=C([O-])CCC1=O)C(O)C(C)C(O)/C=C/C=C/C=C/C=C/C=C/CC(OC1OC(C)C(O)C(O)C1O)C(C)C(=O)CC(O)CC(O)CC(O)/C=C/CC(O)CC(O)CC(O)CC(O)/C=C/CC(O)CC(O)CCC[NH3+]; InChIKey NLVFTSADLUSKGV-LCNMIWJKSA-N; MetaCyc CPD-16932
(R)-isoorientaline (cpd33498): formula C19H24NO4, charge 1, mass 329.395; SMILES COc1cc(C[C@@H]2c3cc(OC)c(O)cc3CC[NH+]2C)ccc1O; InChIKey OKPOKMCPHKVCPP-OAHLLOKOSA-O; MetaCyc CPD-21511
1H-naphtho[2,3-d]imidazole (cpd33499): formula C11H8N2, charge 0, mass 168.198; SMILES c1ccc2cc3[nH]cnc3cc2c1; InChIKey USYCQABRSUEURP-UHFFFAOYSA-N; synonyms naphthimidazole; MetaCyc CPD-20885
aminoxyl (cpd33500): formula H2NO, charge 0, mass 32.022; SMILES N[O]; InChIKey YLFIGGHWWPSIEG-UHFFFAOYSA-N; synonyms nitroxide; nitroxyl radical; MetaCyc CPD-14554
D-xylono-1,4-lactone 5-phosphate (cpd33501): formula C5H7O8P, charge -2, mass 226.079; SMILES O=C1O[C@H](COP(=O)([O-])[O-])[C@H](O)[C@H]1O; InChIKey BBDKIROTABXPPX-FLRLBIABSA-L; synonyms [(2R,3R,4R)-3,4-dihydroxy-5-oxooxolan-2-yl]methyl phosphate; MetaCyc CPD-21384; ChEBI 136751; reaction: H2O + D-xylono-1,4-lactone 5-phosphate => H+ + 5-phospho-D-xylonate (rxn47530)
6-O-octanoyl-alpha-D-glucopyranosyl-(1->6)-2-O-(alpha-D-glucopyranosyl)-D-glycerate (cpd33502): formula C23H39O15, charge -1, mass 555.552; SMILES CCCCCCCC(=O)OC[C@H]1O[C@H](OC[C@H]2O[C@H](O[C@H](CO)C(=O)[O-])[C@H](O)[C@@H](O)[C@@H]2O)[C@H](O)[C@@H](O)[C@@H]1O; InChIKey VGKUTDQBPZMQAK-KADMOUQGSA-M; synonyms (2R)-2-O-[6-O-octanoyl-alpha-D-glucopyranosyl-(1->6)-alpha-D-glucopyranosyl-(1->2)]-glycerate; (2R)-3-hydroxy-2-{[6-O-(6-O-octanoyl-alpha-D-glucopyranosyl)-alpha-D-glucopyranosyl]oxy}propanoate; 2-O-[6-O-octanoyl-alpha-D-glucopyranosyl-(1->6)-(alpha-D-glucopyranosyl]-D-glycerate; 6-O-octanoyl-diglucosylglycerate; 6-Oct-DGG(1-); octanoyldiglucosylglycerate; MetaCyc CPD-20964; ChEBI 136743; reaction: Octanoyl-CoA + alpha-D-glucopyranosyl-(1->6)-2-O-(alpha-D-glucopyranosyl)-D-glycerate <=> CoA + 6-O-octanoyl-alpha-D-glucopyranosyl-(1->6)-2-O-(alpha-D-glucopyranosyl)-D-glycerate (rxn47971)
welwitindolinone A (cpd33503): formula C21H21ClN2O, charge 0, mass 352.863; SMILES [C-]#[N+]C1=C2[C@H](C[C@@H](Cl)[C@@]1(C)C=C)C(C)(C)[C@@]21C(=O)Nc2ccccc21; InChIKey XLRFBPJWPHKLJV-OKKVMHGVSA-N; MetaCyc CPD-20809
alpha-L-rhamnofuranose (cpd33504): formula C6H12O5, charge 0, mass 164.158; SMILES C[C@H](O)[C@@H]1O[C@@H](O)[C@H](O)[C@@H]1O; InChIKey AFNUZVCFKQUDBJ-MDMQIMBFSA-N; MetaCyc CPD-16564